Reaction: Succinyl-Ala-Ala-Val-Ala (MNXM169146) + 4-nitroaniline (MNXM2087) = Succinyl-Ala-Ala-Val-Ala-p-nitroanilide (MNXM169147) + H2O (WATER)
Not balanced or not checked.

The same reaction in each source database:
- SABIO-RK: H2O + Succinyl-Ala-Ala-Val-Ala-p-nitroanilide = 4-Nitroaniline + Succinyl-Ala-Ala-Val-Ala

Names: subtilisin
EC numbers: 3.4.21.62 (subtilisin)
Source identifiers: SABIO-RK 13637
MetaNetX MNXR132194
